Complex: Pde10a-Prkar2a complex
Organism: Mus musculus
Source: CORUM 5.0

Subunits:
Pde10a
Prkar2a